# (GlcNAc)3 (Man)5 (Asn)1
KEGG glycan G00013

## Properties
Mass: 1420.3 (Asn)
Composition: (GlcNAc)3 (Man)5 (Asn)1

## Pathways
N-Glycan biosynthesis (map00510)
Various types of N-glycan biosynthesis (map00513)
Metabolic pathways (map01100)

## Modules
N-glycan biosynthesis, complex type (M00075)

## Orthologs
alpha-1,3-mannosyl-glycoprotein beta-1,2-N-acetylglucosaminyltransferase [EC:2.4.1.101] (K00726)
alpha-mannosidase II [EC:3.2.1.114] (K01231)
